AAH1 (SGD:S000005085)
GO-CAM causal activity model. Organism: Saccharomyces cerevisiae S288C.

Annotated activities:
- AAH1 has adenine deaminase activity [PMID 1577682]
- AAH1 acts in IMP salvage [PMID 1577682]
- AAH1 acts in adenine catabolic process [PMID 1577682]
- AAH1 has zinc ion binding [PMID 30358795]
Other statements:
- AAH1 (located in cytoplasm) [PMID 14562095]
- AAH1 (located in nucleus) [PMID 14562095]